uronate dehydrogenase
Rhea reaction RHEA:43500

Enzyme classification: EC 1.1.1.203, uronate dehydrogenase
Equation: beta-D-glucuronate + NAD(+) = D-glucaro-1,5-lactone + NADH + H(+)
Left side:
- beta-D-glucuronate [β-D-glucuronate]: CHEBI:85313; formula C6H9O7, charge -1; SMILES O=C([O-])[C@H]1O[C@@H](O)[C@H](O)[C@@H](O)[C@@H]1O
- NAD(+) [NAD(1−)]: CHEBI:57540; formula C21H26N7O14P2, charge -1; SMILES NC(=O)c1ccc[n+]([C@@H]2O[C@H](COP(=O)([O-])OP(=O)([O-])OC[C@H]3O[C@@H](n4cnc5c(N)ncnc54)[C@H](O)[C@@H]3O)[C@@H](O)[C@H]2O)c1
Right side:
- D-glucaro-1,5-lactone [D-glucaro-1,5-lactone(1−)]: CHEBI:83384; formula C6H7O7, charge -1; SMILES O=C([O-])[C@H]1OC(=O)[C@H](O)[C@@H](O)[C@@H]1O
- NADH [NADH(2−)]: CHEBI:57945; formula C21H27N7O14P2, charge -2; SMILES NC(=O)C1=CN([C@@H]2O[C@H](COP(=O)([O-])OP(=O)([O-])OC[C@H]3O[C@@H](n4cnc5c(N)ncnc54)[C@H](O)[C@@H]3O)[C@@H](O)[C@H]2O)C=CC1
- H(+) [hydron]: CHEBI:15378; formula H, charge 1; SMILES [H+]
Reaction SMILES (left to right): O=C([O-])[C@H]1O[C@@H](O)[C@H](O)[C@@H](O)[C@@H]1O.NC(=O)C1=CC=C[N+]([C@@H]2O[C@H](COP(=O)([O-])OP(=O)([O-])OC[C@H]3O[C@@H](N4C=NC5=C4N=CN=C5N)[C@H](O)[C@@H]3O)[C@@H](O)[C@H]2O)=C1>>O=C([O-])[C@H]1OC(=O)[C@H](O)[C@@H](O)[C@@H]1O.NC(=O)C1=CN([C@@H]2O[C@H](COP(=O)([O-])OP(=O)([O-])OC[C@H]3O[C@@H](N4C=NC5=C4N=CN=C5N)[C@H](O)[C@@H]3O)[C@@H](O)[C@H]2O)C=CC1.[H+]
Status: approved, chemically balanced.
Cross-references: MetaCyc RXN-11407; KEGG R10842

Enzymes curated in Swiss-Prot (3 proteins, 3 organisms):
- Agrobacterium fabrum (strain C58 / ATCC 33970) (Agrobacterium tumefaciens (strain C58)): udh, Uronate dehydrogenase (Q7CRQ0; experimental; PMID:19060141, PMID:19921179)
- Pseudomonas putida (strain ATCC 47054 / DSM 6125 / CFBP 8728 / NCIMB 11950 / KT2440): udh, Uronate dehydrogenase (Q88NN6; experimental; PMID:19060141)
- Pseudomonas syringae pv. tomato (strain ATCC BAA-871 / DC3000): udh, Uronate dehydrogenase (Q888H1; experimental; PMID:19060141)

Literature: PMID:19060141, PMID:21676870, PMID:19921179, PMID:22493433
